MNXR106167: Resistance-Nodulation-Cell Division (RND)

Reaction: hydrogencarbonate [side 1] + 2,4-dinitrophenyl-S-glutathione [side 1] + prostaglandin C1 [side 2] = hydrogencarbonate [side 2] + 2,4-dinitrophenyl-S-glutathione [side 2] + prostaglandin C1 [side 1]
Mass and charge balanced. Transport between compartments.
EC numbers: 2.A.60.1.5

The same reaction in each source database:
- BiGG r2270 (Resistance-Nodulation-Cell Division (RND)): Bicarbonate [extracellular] + S-glutathionyl-2-4-dinitrobenzene [extracellular] + Prostaglandin C1(1-) [cytosol] = Bicarbonate [cytosol] + S-glutathionyl-2-4-dinitrobenzene [cytosol] + Prostaglandin C1(1-) [extracellular]
- VMH r2270: Bicarbonate [cytosol] + 1-(S-Glutathionyl)-2,4-Dinitrobenzene [cytosol] + prostaglandin C1(1-) [extracellular] => Bicarbonate [extracellular] + 1-(S-Glutathionyl)-2,4-Dinitrobenzene [extracellular] + prostaglandin C1(1-) [cytosol]
